7,8-dihydroneopterin triphosphate biosynthesis in Shigella flexneri serotype 5b (strain 8401)

Class: Cofactor biosynthesis

Sub-pathway: 7,8-dihydroneopterin triphosphate from GTP
Step 1 of 1: GTP cyclohydrolase 1, gene folE (SFV_2228), UniProt Q0T2X1, EC 3.5.4.16
  GTP + H2O = 7,8-dihydroneopterin 3'-triphosphate + formate + H(+) [RHEA:17473]
  Evidence for the pathway: by sequence model
